YWHAB (tyrosine 3-monooxygenase/tryptophan 5-monooxygenase activation protein beta)
Homo sapiens, CollecTRI2

Regulator class: candidate transcription cofactor
Content: signed links from curated resources and from text mining of abstracts (ExTRI2); counts in brackets are statements of an increase or a decrease

Activated targets (7):
- AKT1 (AKT serine/threonine kinase 1): ExTRI2; PMID 37090079
- BCL2 (BCL2 apoptosis regulator): ExTRI2; PMID 37090079
- CCND1 (cyclin D1): ExTRI2; PMID 37090079
- HBB (hemoglobin subunit beta): ExTRI2 (3 up, 0 down); PMID 1631062, 9671751, 10480893, 14645507, 20231293
- HBE1 (hemoglobin subunit epsilon 1): ExTRI2 (2 up, 0 down); PMID 20231293, 8936414, 12014146
- MMP1 (matrix metallopeptidase 1): ExTRI2 (3 up, 0 down); PMID 21948273
- SCNN1A (sodium channel epithelial 1 subunit alpha): ExTRI2 (2 up, 0 down); PMID 16613846

Repressed targets (7):
- CDKN1A (cyclin dependent kinase inhibitor 1A): ExTRI2; PMID 37090079
- PIK3R2 (phosphoinositide-3-kinase regulatory subunit 2): ExTRI2 (2 up, 1 down); PMID 37090079
- SYNPO (synaptopodin): ExTRI2; PMID 23840712
- PCK1 (phosphoenolpyruvate carboxykinase 1): ExTRI2; PMID 26075596
- BAX (BCL2 associated X, apoptosis regulator): ExTRI2; PMID 37090079
- INSR (insulin receptor): ExTRI2; PMID 34506788
- G6PC1 (glucose-6-phosphatase catalytic subunit 1): ExTRI2; PMID 26075596

Targets with no sign in the literature, given a positive sign by the database's default rules (3):
- ADAM22 (ADAM metallopeptidase domain 22): ExTRI2; PMID 18762889
- GCGR (glucagon receptor): ExTRI2; PMID 33641163
- PIK3CG (phosphatidylinositol-4,5-bisphosphate 3-kinase catalytic subunit gamma): ExTRI2; PMID 37090079
